Reaction: UDP (MNXM1102128) + H(+) (MNXM1) + Morphine-3-glucuronide (MNXM741080) = UDP-alpha-D-glucuronate (MNXM1104890) + morphine (MNXM169484)
Mass and charge balanced.
Compounds:
- UDP (MNXM1102128; chebi:58223), C9H11N2O12P2, charge -3, SMILES O=C1C=CN([C@@H]2O[C@H](COP(=O)([O-])OP(=O)([O-])[O-])[C@@H](O)[C@H]2O)C(=O)N1
- H(+) (MNXM1; mnx:PROTON), H, charge 1, SMILES [H+]
- Morphine-3-glucuronide (MNXM741080; chebi:80631), C23H27NO9, charge 0, SMILES CN1CC[C@]23C4=C5O[C@H]2[C@@H](O)C=C[C@H]3[C@H]1CC4=CC=C5O[C@@H]1O[C@H](C(=O)O)[C@@H](O)[C@H](O)[C@H]1O
- UDP-alpha-D-glucuronate (MNXM1104890; chebi:58052), C15H19N2O18P2, charge -3, SMILES O=C1C=CN([C@@H]2O[C@H](COP(=O)([O-])OP(=O)([O-])O[C@H]3O[C@H](C(=O)[O-])[C@@H](O)[C@H](O)[C@H]3O)[C@@H](O)[C@H]2O)C(=O)N1
- morphine (MNXM169484; chebi:58097), C17H20NO3, charge 1, SMILES C[NH+]1CC[C@]23C4=C5C=CC(O)=C4O[C@H]2[C@@H](O)C=C[C@H]3[C@H]1C5

The same reaction in each source database:
- KEGG: Morphine + UDP-glucuronate <=> Morphine-3-glucuronide + UDP
- SABIO-RK: UDPglucuronate + Morphine = UDP + Morphine-3-glucuronide
- ModelSEED: UDPglucuronate + Morphine = UDP + Morphine-3-glucuronide

Names: R08262; glucuronosyltransferase
EC numbers: 2.4.1.17 (glucuronosyltransferase)
Source identifiers: KEGG R08262, SABIO-RK 9918, ModelSEED rxn11790
MetaNetX MNXR150200
